Reaction: ATP:1-phosphatidyl-1D-myo-inositol-3-phosphate 5-phosphotransferase
KEGG reaction R05802

Equation
ATP + 1-Phosphatidyl-1D-myo-inositol 3-phosphate <=> ADP + 1-Phosphatidyl-1D-myo-inositol 3,5-bisphosphate

Compounds
* ATP (C00002, C10H16N5O13P3)
* ADP (C00008, C10H15N5O10P2)
* 1-Phosphatidyl-1D-myo-inositol 3-phosphate (C04549, C11H18O16P2R2)
* 1-Phosphatidyl-1D-myo-inositol 3,5-bisphosphate (C11556, C11H19O19P3R2)

Substrate-product pairs
* ATP / ADP (RC00002)
* 1-Phosphatidyl-1D-myo-inositol 3-phosphate / 1-Phosphatidyl-1D-myo-inositol 3,5-bisphosphate (RC00078)

Pathways
* Inositol phosphate metabolism (map00562)
* Metabolic pathways (map01100)

Enzymes
* 1-phosphatidylinositol-3-phosphate 5-kinase (EC 2.7.1.150)

Orthologs
* 1-phosphatidylinositol-3-phosphate 5-kinase (PIKFYVE, FAB1, K00921): human PIKFYVE; budding yeast FAB1; Arabidopsis FAB1D, FAB1C, FAB1B, FAB1A

Cross-references
* RHEA: 13612
